Ceramidetrihexoside (cpd02942) in ModelSEED biochemistry

formula C39H69N2O18R, charge 0, mass 870.0; SMILES *C(=O)N[C@@H](CO[C@@H]1O[C@H](CO)[C@@H](O[C@@H]2O[C@H](CO)[C@H](O)[C@H](O[C@@H]3O[C@H](CO)[C@@H](O)[C@H](O)[C@H]3NC(C)=O)[C@H]2O)[C@H](O)[C@H]1O)[C@H](O)/C=C/CCCCCCCCCCCCC

Synonyms: (2S,3R,4E)-2-acylamino-3-hydroxyoctadec-4-en-1-yl 2-acetamido-2-deoxy-beta-D-glucopyranosyl-(1->3)-beta-D-galactopyranosyl-(1->4)-beta-D-glucopyranoside; CPD-1101; Ceramidetrisaccharide; GlcNAc-beta1->3Gal-beta1->4Glc-beta1->1'Cer; GlcNAc-beta1->3LacCer; Lactotriaosylceramide; Lactotriosylceramide; N-Acetyl-D-glucosaminyl-1,3-beta-D-galactocyl-1,4-beta-glucosyl- 1,1'-beta-ceramide

KEGG C04845; MetaCyc CPD-1101; ChEBI 17103

Formed in:
- UDP-N-acetylglucosamine + LacCer <=> UDP + H+ + Ceramidetrihexoside (rxn03099, EC 2.4.1.206)
- UDP-N-acetylglucosamine + Lactosyl-Ceramides <=> UDP + H+ + Ceramidetrihexoside (rxn17559, EC 2.4.1.206)
Consumed in:
- UDP-galactose + Ceramidetrihexoside <=> UDP + H+ + Lc4Cer (rxn03162, EC 2.4.1.86)
- UDP-galactose + Ceramidetrihexoside <=> UDP + H+ + Lactotetraosylceramides (rxn22636, EC 2.4.1.-)
- UDP-galactose + Ceramidetrihexoside <=> UDP + H+ + D-Galactosyl-1,4-N-acetyl-beta-D-glucosaminyl-1,3-beta-D-galactosyl- 1,4-beta-D-glucosylceramide (rxn39956)
- Ceramidetrihexoside + UDP-D-galactopyranose <=> UDP + H+ + D-Galactosyl-1,4-N-acetyl-beta-D-glucosaminyl-1,3-beta-D-galactosyl- 1,4-beta-D-glucosylceramide (rxn41015, EC 2.4.1.275)
- Ceramidetrihexoside + UDP-D-galactopyranose <=> UDP + H+ + Lc4Cer (rxn48357)
- Ceramidetrihexoside + UDP-D-galactopyranose <=> UDP + H+ + a neolactoside nLc4Cer(d18:1(4E)) (rxn50009)